Kcnj8 mouse PMID:28928055
GO-CAM causal activity model. Organism: Mus musculus.
Gene products: Kcnj8, Nlrp3

Activities:
1. activity of Kcnj8 [mutant phenotype: PMID 28928055]
   is causally upstream of or within NLRP3 inflammasome complex assembly [mutant phenotype: PMID 28928055]

2. activity of Kcnj8 [mutant phenotype: PMID 28928055]
   is causally upstream of or within response to insulin [mutant phenotype: PMID 28928055]

3. protein binding, enabled by Kcnj8 [physical interaction: PMID 28928055]

4. protein binding, enabled by Nlrp3 [physical interaction: PMID 28928055]
Other statements:
- Kcnj8
- NLRP3 inflammasome complex assembly
- molecular_function